4',4'-dihydroxyechinenone (cpd33384) in ModelSEED biochemistry

formula C40H54O3, charge 0, mass 582.865; SMILES CC1=C(/C=C/C(C)=C/C=C/C(C)=C/C=C/C=C(C)/C=C/C=C(C)/C=C/C2=C(C)C(O)(O)CCC2(C)C)C(C)(C)CCC1=O; InChIKey ITSJHBXHRYIFLX-DKLMTRRASA-N

MetaCyc CPD-20425; ChEBI 140676

Formed in:
- O2 + Donor-H2 + 4'-hydroxyechinenone <=> H2O + Acceptor + 4',4'-dihydroxyechinenone (rxn43524)
- O2 + 2 H+ + Donor-H2 + 3,4-didehydroisozeaxanthin <=> H2O + Sulfur-Acceptors + 4',4'-dihydroxyechinenone (rxn52049)
Consumed in:
- 4',4'-dihydroxyechinenone => H2O + Canthaxanthin (rxn43298)